Sphondin (cpd18062) in ModelSEED biochemistry

formula C12H8O4, charge 0; SMILES COc1cc2ccc(=O)oc2c2ccoc12; InChIKey DLCJNIBLOSKIQW-UHFFFAOYSA-N

KEGG C18081; MetaCyc CPD-9837

Formed in:
- Angelicin => Sphondin (rxn25770)
Consumed in:
- Sphondin => Pimpinellin (rxn25772)